A compound

## Properties
Formula: C10H9N
Exact mass: 143.0735
Mol weight: 143.18

Name of this compound: 2-Naphthylamine
KEGG compound C02227
Also called: 2-Naphthalenamine; 2-Aminonaphthalene; beta-Naphthylamine

## Cross-references
CAS: 91-59-8
PubChem: 5292
NIKKAJI: J3.925J
